probable acyl-CoA dehydrogenase (PA0507)

Organism: Pseudomonas aeruginosa PAO1
Location: Cytoplasmic
General function: oxidation-reduction process, metabolic process
Specific function: oxidoreductase activity, acting on the CH-CH group of donors, acyl-CoA dehydrogenase activity, flavin adenine dinucleotide binding

Reactions
a 2,3,4-saturated fatty acyl CoA + an oxidized electron-transfer flavoprotein + H + => a trans-2-enoyl-CoA + a reduced electron-transfer flavoprotein
a 2,3,4-saturated fatty acyl CoA + an oxidized electron-transfer flavoprotein + H+ => a trans-2-enoyl-CoA + a reduced electron-transfer flavoprotein

Gene Ontology
Function: oxidoreductase activity, acting on the CH-CH group of donors; acyl-CoA dehydrogenase activity; flavin adenine dinucleotide binding
Process: oxidation-reduction process; metabolic process